A compound

## Properties
  Formula: C15H26N2
  Exact mass: 234.2096
  Mol weight: 234.38

## Reactions
  Cadaverine <=> this compound (R08419)
  this compound <=> Cytisine (R08420)

## Pathways
  Tropane, piperidine and pyridine alkaloid biosynthesis (map00960)
  Biosynthesis of alkaloids derived from ornithine, lysine and nicotinic acid (map01064)
  Biosynthesis of secondary metabolites (map01110)

## Classification
  Phytochemical compounds > Alkaloids > Alkaloids derived from lysine > Quinolizidine alkaloids

Name of this compound: (-)-Sparteine
KEGG compound C10783
Also called: Sparteine

## Comment
  Same as: D01041

## Cross-references
  CAS: 90-39-1
  PubChem: 12966
  KNApSAcK: C00002236
  NIKKAJI: J4.317F
